microRNA: hsa-miR-1224-5p
Species: Homo sapiens
Database: DIANA-TarBase

Experimentally supported targets (100):
- PLGRKT (plasminogen receptor with a C-terminal lysine)
- FBXO34 (F-box protein 34)
- ZNF681 (zinc finger protein 681)
- PALM2AKAP2 (PALM2 and AKAP2 fusion)
- ANKRD12 (ankyrin repeat domain 12)
- B4GALT5 (beta-1,4-galactosyltransferase 5)
- FHIP2B (FHF complex subunit HOOK interacting protein 2B)
- FARS2 (phenylalanyl-tRNA synthetase 2, mitochondrial)
- FYRD1 (FYRN and FYRC domains INO80 complex interactor 1)
- SUN1 (Sad1 and UNC84 domain containing 1)
- ELAVL4 (ELAV like RNA binding protein 4)
- KPNA6 (karyopherin subunit alpha 6)
- CCT2 (chaperonin containing TCP1 subunit 2)
- SLC17A5 (solute carrier family 17 member 5)
- CREB3L2 (cAMP responsive element binding protein 3 like 2)
- ZNF730 (zinc finger protein 730)
- AXL (AXL receptor tyrosine kinase)
- ASCC3 (activating signal cointegrator 1 complex subunit 3)
- MYC (MYC proto-oncogene, bHLH transcription factor)
- PREP (prolyl endopeptidase)
- OAS2 (2'-5'-oligoadenylate synthetase 2)
- PIGO (phosphatidylinositol glycan anchor biosynthesis class O)
- ICAM1 (intercellular adhesion molecule 1)
- SLFN5 (schlafen family member 5)
- NAV1 (neuron navigator 1)
- MAML1 (mastermind like transcriptional coactivator 1)
- LARP1 (La ribonucleoprotein 1, translational regulator)
- FSTL1 (follistatin like 1)
- ZSCAN16 (zinc finger and SCAN domain containing 16)
- ZNF714 (zinc finger protein 714)
- TPR (translocated promoter region, nuclear basket protein)
- VKORC1L1 (vitamin K epoxide reductase complex subunit 1L1)
- H4C16 (H4 histone 16)
- COX7C (cytochrome c oxidase subunit 7C)
- SLC39A14 (solute carrier family 39 member 14)
- RNF213 (ring finger protein 213)
- HNRNPK (heterogeneous nuclear ribonucleoprotein K)
- CIT (citron rho-interacting serine/threonine kinase)
- TRAFD1 (TRAF-type zinc finger domain containing 1)
- TALDO1 (transaldolase 1)
- LRRC8D (leucine rich repeat containing 8 VRAC subunit D)
- BRD2 (bromodomain containing 2)
- SNX9 (sorting nexin 9)
- UGP2 (UDP-glucose pyrophosphorylase 2)
- CBX5 (chromobox 5)
- UCHL1 (ubiquitin C-terminal hydrolase L1)
- PHB1 (prohibitin 1)
- SESN2 (sestrin 2)
- MTHFD2 (methylenetetrahydrofolate dehydrogenase (NADP+ dependent) 2, methenyltetrahydrofolate cyclohydrolase)
- WASF2 (WASP family member 2)
- ATP9A (ATPase phospholipid transporting 9A)
- RND3 (Rho family GTPase 3)
- NUFIP2 (nuclear FMR1 interacting protein 2)
- PTPN9 (protein tyrosine phosphatase non-receptor type 9)
- HAS2 (hyaluronan synthase 2)
- NCKIPSD (NCK interacting protein with SH3 domain)
- ZNF85 (zinc finger protein 85)
- RP11-201K10.3
- SKIC2 (SKI2 subunit of superkiller complex)
- PRKDC (protein kinase, DNA-activated, catalytic subunit)
- EIF4G1 (eukaryotic translation initiation factor 4 gamma 1)
- RANBP2 (RAN binding protein 2)
- TMEM131 (transmembrane protein 131)
- LRPPRC (leucine rich pentatricopeptide repeat containing)
- POMGNT1 (protein O-linked mannose N-acetylglucosaminyltransferase 1 (beta 1,2-))
- C1QL1 (complement C1q like 1)
- PHIP (PHIP subunit of CUL4-Ring ligase complex)
- ZNF708 (zinc finger protein 708)
- TRIM5 (tripartite motif containing 5)
- NECAP1 (NECAP endocytosis associated 1)
- MED13L (mediator complex subunit 13L)
- ZNF431 (zinc finger protein 431)
- MAP4 (microtubule associated protein 4)
- POGZ (pogo transposable element derived with ZNF domain)
- RANGAP1 (Ran GTPase activating protein 1)
- TNFRSF11B (TNF receptor superfamily member 11b)
- ZDHHC6 (zDHHC palmitoyltransferase 6)
- JRK (Jrk helix-turn-helix protein)
- ANKHD1-EIF4EBP3 (ANKHD1-EIF4EBP3 readthrough)
- CNIH1 (cornichon family member 1)
- BLTP2 (bridge-like lipid transfer protein family member 2)
- CCT5 (chaperonin containing TCP1 subunit 5)
- ZNF430 (zinc finger protein 430)
- WWTR1 (WW domain containing transcription regulator 1)
- ITGB8 (integrin subunit beta 8)
- PLRG1 (pleiotropic regulator 1)
- SIN3A (SIN3 transcription regulator family member A)
- EXT1 (exostosin glycosyltransferase 1)
- HUWE1 (HECT, UBA and WWE domain containing E3 ubiquitin protein ligase 1)
- RNF141 (ring finger protein 141)
- RBM15 (RNA binding motif protein 15)
- SLC39A8 (solute carrier family 39 member 8)
- NFE2L1 (NFE2 like bZIP transcription factor 1)
- LRRC59 (leucine rich repeat containing 59)
- SRRD (SRR1 domain containing)
- ZNF117 (zinc finger protein 117)
- ZNF92 (zinc finger protein 92)
- RNF24 (ring finger protein 24)
- PATJ (PATJ crumbs cell polarity complex component)
- PIP4K2B (phosphatidylinositol-5-phosphate 4-kinase type 2 beta)
